UDP-glucose:isoflavone 7-O-beta-D-glucosyltransferase
KEGG reaction R07740

[Equation]
Medicarpin + UDP-glucose <=> (-)-Medicocarpin + UDP

[Compounds]
  UDP (C00015, C9H14N2O12P2)
  UDP-glucose (C00029, C15H24N2O17P2)
  Medicarpin (C10503, C16H14O4)
  (-)-Medicocarpin (C16223, C22H24O9)

[Substrate-product pairs]
  UDP / UDP-glucose (RC00005)
  Medicarpin / (-)-Medicocarpin (RC00171)

[Pathways]
  Isoflavonoid biosynthesis (map00943)
  Biosynthesis of secondary metabolites (map01110)

[Enzymes]
  isoflavone 7-O-glucosyltransferase (EC 2.4.1.170)

[Orthologs]
  isoflavone 7-O-glucosyltransferase (IF7GT, K13263)
